Organism: Homo sapiens

Receptors in cell-cell communication lists:
1. AGRN (Agrin): listed by Baccin 2019 (via LIANA); most lists have ligand and receptor the other way round

Ligand: ATP1A3
Protein name: Sodium/potassium-transporting ATPase subunit alpha-3